# Lymecycline (INN)
KEGG drug D06884

[Properties]
* Formula: C29H38N4O10
* Exact mass: 602.2588
* Mol weight: 602.63

[Efficacy]
* Antibacterial, Protein biosynthesis inhibitor

[Targets]
* 30S ribosomal subunit

[Pathways of the targets]
* Ribosome (ko03010)

[Class]
* Antibacterial
* DG01197  Tetracycline antibiotic

[Classification]
* Anatomical Therapeutic Chemical (ATC) classification > J ANTIINFECTIVES FOR SYSTEMIC USE > J01 ANTIBACTERIALS FOR SYSTEMIC USE > J01A TETRACYCLINES > J01AA Tetracyclines > J01AA04 Lymecycline
* Drug groups > Antibacterial > DG01197  Tetracycline antibiotic
* Antimicrobials > Antibacterials > Protein biosynthesis inhibitor > Tetracycline

[Comment]
* ATC code: J01AA04

[Cross-references]
* CAS: 992-21-2
* PubChem: 49661784
* ChEBI: 59040
* LigandBox: D06884
* J-GLOBAL: J51.487J
